microRNA: hsa-miR-5001-3p
Species: Homo sapiens
Database: DIANA-TarBase

Experimentally supported targets (5):
CMBL DUSP2 EDN1 ERP27 ZNF263
